# Ovarian steroidogenesis - Homo sapiens (human)
KEGG pathway hsa04913
Organism: Homo sapiens (human) (Eukaryotes > Animals > Mammals > Primates)
Class: Organismal Systems > Endocrine system

The ovarian steroids, 17-beta estradiol (E2) and progesterone (P4), are critical for normal uterine function, establishment and maintenance of pregnancy, and mammary gland development. Furthermore, the local effects that are essential for normal ovarian physiology are dependent on the endocrine, paracrine, and autocrine actions of E2, P4, and androgens. In most mammals (including humans and mice), ovarian steroidogenesis occurs according to the two-cell/two-gonadotropin theory. This theory describes how granulosa and theca cells work together to make the ovarian steroids. Theca cells respond to LH signaling by increasing the expression of enzymes necessary for the conversion of cholesterol to androgens, such as androstenedione (A) and testosterone (T). Granulosa cells respond to FSH signaling by increasing the expression of enzymes necessary for the conversion of theca-derived androgens into estrogens (E2 and estrone).

## Interactions and regulation
- Key: -> activation, -| inhibition, => induced expression, =| repressed expression, --- binding, -+- dissociation, ..> indirect effect, -/- lost interaction, ... state change.
- CGA/LHB -> LHCGR
- LHCGR -> GNAS
- GNAS -> ADCY1 group (ADCY1, ADCY2, ADCY3, ADCY5, ADCY6, ADCY7, ADCY8, ADCY9, ADCY4); PLA2G4B group (PLA2G4B, PLA2G4E, PLA2G4F, PLA2G4D, PLA2G4A, PLA2G4C, JMJD7-PLA2G4B)
- ADCY1 group -> 3',5'-Cyclic AMP
- 3',5'-Cyclic AMP -> PRKACA/PRKACB/PRKACG; PLA2G4B group; ACOT2/ACOT4/ACOT1
- PRKACA/PRKACB/PRKACG => STAR; CYP17A1; HSD3B1/HSD3B2 (indirect effect)
- INS -> INSR
- IGF1 -> IGF1R
- CGA/FSHB -> FSHR
- FSHR -> GNAS
- PRKACA/PRKACB/PRKACG => CYP19A1; HSD17B2/AKR1C3; HSD17B1/HSD17B7 (indirect effect)

## Genes
- PLA2G4B (100137049): phospholipase A2 group IVB [K16342; EC 3.1.1.4]
- ADCY1 (107): adenylate cyclase 1 [K08041; EC 4.6.1.1]
- ADCY2 (108): adenylate cyclase 2 [K08042; EC 4.6.1.1]
- CGA (1081): glycoprotein hormones, alpha polypeptide [K08522]
- ADCY3 (109): adenylate cyclase 3 [K08043; EC 4.6.1.1]
- ACOT2 (10965): acyl-CoA thioesterase 2 [K01068; EC 3.1.2.2]
- ADCY5 (111): adenylate cyclase 5 [K08045; EC 4.6.1.1]
- ADCY6 (112): adenylate cyclase 6 [K08046; EC 4.6.1.1]
- ADCY7 (113): adenylate cyclase 7 [K08047; EC 4.6.1.1]
- ADCY8 (114): adenylate cyclase 8 [K08048; EC 4.6.1.1]
- ADCY9 (115): adenylate cyclase 9 [K08049; EC 4.6.1.1]
- ACOT4 (122970): acyl-CoA thioesterase 4 [K01068; EC 3.1.2.2]
- PLA2G4E (123745): phospholipase A2 group IVE [K16342; EC 3.1.1.4]
- CYP1A1 (1543): cytochrome P450 family 1 subfamily A member 1 [K07408; EC 1.14.14.1]
- CYP1B1 (1545): cytochrome P450 family 1 subfamily B member 1 [K07410; EC 1.14.14.1]
- CYP2J2 (1573): cytochrome P450 family 2 subfamily J member 2 [K07418; EC 1.14.14.1, 1.14.14.73, 1.14.14.74, 1.14.14.75]
- CYP11A1 (1583): cytochrome P450 family 11 subfamily A member 1 [K00498; EC 1.14.15.6]
- CYP17A1 (1586): cytochrome P450 family 17 subfamily A member 1 [K00512; EC 1.14.14.19, 1.14.14.32]
- CYP19A1 (1588): cytochrome P450 family 19 subfamily A member 1 [K07434; EC 1.14.14.14]
- ADCY4 (196883): adenylate cyclase 4 [K08044; EC 4.6.1.1]
- ALOX5 (240): arachidonate 5-lipoxygenase [K00461; EC 1.13.11.34]
- FSHB (2488): follicle stimulating hormone subunit beta [K05250]
- FSHR (2492): follicle stimulating hormone receptor [K04247]
- PLA2G4F (255189): phospholipase A2 group IVF [K16342; EC 3.1.1.4]
- GNAS (2778): GNAS complex locus [K04632]
- PLA2G4D (283748): phospholipase A2 group IVD [K16342; EC 3.1.1.4]
- HSD3B1 (3283): hydroxy-delta-5-steroid dehydrogenase, 3 beta- and steroid delta-isomerase 1 [K00070; EC 1.1.1.145, 5.3.3.1]
- HSD3B2 (3284): hydroxy-delta-5-steroid dehydrogenase, 3 beta- and steroid delta-isomerase 2 [K00070; EC 1.1.1.145, 5.3.3.1]
- HSD17B1 (3292): hydroxysteroid 17-beta dehydrogenase 1 [K00044; EC 1.1.1.62]
- HSD17B2 (3294): hydroxysteroid 17-beta dehydrogenase 2 [K13368; EC 1.1.1.62, 1.1.1.239]
- AKR1C8 (340811): aldo-keto reductase family 1 member C8 [K04119; EC 1.1.1.51, 1.1.1.188, 1.1.1.213, 1.1.1.357]
- IGF1 (3479): insulin like growth factor 1 [K05459]
- IGF1R (3480): insulin like growth factor 1 receptor [K05087; EC 2.7.10.1]
- INS (3630): insulin [K04526]
- INSR (3643): insulin receptor [K04527; EC 2.7.10.1]
- LDLR (3949): low density lipoprotein receptor [K12473]
- LHB (3972): luteinizing hormone subunit beta [K08521]
- LHCGR (3973): luteinizing hormone/choriogonadotropin receptor [K04248]
- HSD17B7 (51478): hydroxysteroid 17-beta dehydrogenase 7 [K13373; EC 1.1.1.62, 1.1.1.270]
- PLA2G4A (5321): phospholipase A2 group IVA [K16342; EC 3.1.1.4]
- PRKACA (5566): protein kinase cAMP-activated catalytic subunit alpha [K04345; EC 2.7.11.11]
- PRKACB (5567): protein kinase cAMP-activated catalytic subunit beta [K04345; EC 2.7.11.11]
- PRKACG (5568): protein kinase cAMP-activated catalytic subunit gamma [K04345; EC 2.7.11.11]
- PTGS2 (5743): prostaglandin-endoperoxide synthase 2 [K11987; EC 1.14.99.1]
- ACOT1 (641371): acyl-CoA thioesterase 1 [K01068; EC 3.1.2.2]
- BMP6 (654): bone morphogenetic protein 6 [K16620]
- STAR (6770): steroidogenic acute regulatory protein [K16931]
- PLA2G4C (8605): phospholipase A2 group IVC [K16342; EC 3.1.1.4]
- AKR1C3 (8644): aldo-keto reductase family 1 member C3 [K04119; EC 1.1.1.51, 1.1.1.188, 1.1.1.213, 1.1.1.357]
- JMJD7-PLA2G4B (8681): JMJD7-PLA2G4B readthrough [K16342; EC 3.1.1.4]
- BMP15 (9210): bone morphogenetic protein 15 [K05498]
- SCARB1 (949): scavenger receptor class B member 1 [K13885]

## Compounds on the reference map, across all species
Cholesterol; Arachidonate; Androstenedione; Progesterone; Estrone; Testosterone; 3',5'-Cyclic AMP; Prostaglandin F2alpha; Estradiol-17beta; 17alpha-Hydroxyprogesterone; Dehydroepiandrosterone; Pregnenolone; Arachidonyl-CoA; Cholesterol ester; Androstenediol; 17alpha-Hydroxypregnenolone; 2-Hydroxyestradiol; 5(S)-HPETE; 15(S)-HPETE; 4-Hydroxy-17beta-estradiol; 5,6-EET; 8,9-EET; 11,12-EET; 12(S)-HETE

## Drugs
- Cyclofenil (JAN/INN); Menotropins (USAN); Follitropin alfa (genetical recombination) (JAN); Follitropin beta (genetical recombination) (JAN); Lutropin alfa (USAN/INN); Serum gonadotrophin (JAN); Urofollitropin (USAN/INN); Follitropin delta (USAN); Gonadotropin, chorionic (USP); Purified human menopausal gonadotrophin (JAN); Corifollitropin alfa (INN/USAN); Linustedastat (USAN/INN)

## Related pathways
- Steroid hormone biosynthesis; TGF-beta signaling pathway; Insulin signaling pathway; GnRH signaling pathway

## References
- Havelock JC et al. Ovarian granulosa cell lines. Mol Cell Endocrinol 228:67-78 (2004) doi:10.1016/j.mce.2004.04.018
- Stocco DM et al. Multiple signaling pathways regulating steroidogenesis and steroidogenic acute regulatory protein expression: more complicated than we thought. Mol Endocrinol 19:2647-59 (2005) doi:10.1210/me.2004-0532
- Wen X et al. Estradiol, progesterone, testosterone profiles in human follicular fluid and cultured granulosa cells from luteinized pre-ovulatory follicles. Reprod Biol Endocrinol 8:117 (2010) doi:10.1186/1477-7827-8-117
- Erickson GF and Shimasaki S. The physiology of folliculogenesis: the role of novel growth factors. Fertil Steril 76:943-9 (2001) doi:10.1016/S0015-0282(01)02859-X
- Wood JR and Strauss JF 3rd. Multiple signal transduction pathways regulate ovarian steroidogenesis. Rev Endocr Metab Disord 3:33-46 (2002) doi:10.1023/A:1012748718150
- Drummond AE. The role of steroids in follicular growth. Reprod Biol Endocrinol 4:16 (2006) doi:10.1186/1477-7827-4-16
- Craig ZR et al. Endocrine-disrupting chemicals in ovarian function: effects on steroidogenesis, metabolism and nuclear receptor signaling. Reproduction 142:633-46 (2011) doi:10.1530/REP-11-0136
- Young JM and McNeilly AS. Theca: the forgotten cell of the ovarian follicle. Reproduction 140:489-504 (2010) doi:10.1530/REP-10-0094
- Diamanti-Kandarakis E et al. Defects in insulin signaling pathways in ovarian steroidogenesis and other tissues in polycystic ovary syndrome (PCOS). J Steroid Biochem Mol Biol 109:242-6 (2008) doi:10.1016/j.jsbmb.2008.03.014
- Spicer LJ. Receptors for insulin-like growth factor-I and tumor necrosis factor-alpha are hormonally regulated in bovine granulosa and thecal cells. Anim Reprod Sci 67:45-58 (2001) doi:10.1016/S0378-4320(01)00114-2
- Wang X and Stocco DM. Cyclic AMP and arachidonic acid: a tale of two pathways. Mol Cell Endocrinol 158:7-12 (1999) doi:10.1016/S0303-7207(99)00130-6
- Wang X et al. The involvement of epoxygenase metabolites of arachidonic acid in cAMP-stimulated steroidogenesis and steroidogenic acute regulatory protein gene expression. J Endocrinol 190:871-8 (2006) doi:10.1677/joe.1.06933
- Miyoshi T et al. Differential regulation of steroidogenesis by bone morphogenetic proteins in granulosa cells: involvement of extracellularly regulated kinase signaling and oocyte actions in follicle-stimulating hormone-induced estrogen production. Endocrinology 148:337-45 (2007) doi:10.1210/en.2006-0966
- Otsuka F et al. Biological function and cellular mechanism of bone morphogenetic protein-6 in the ovary. J Biol Chem 276:32889-95 (2001) doi:10.1074/jbc.M103212200
- Shimasaki S et al. The bone morphogenetic protein system in mammalian reproduction. Endocr Rev 25:72-101 (2004) doi:10.1210/er.2003-0007
- Lukacik P et al. Structure and function of human 17beta-hydroxysteroid dehydrogenases. Mol Cell Endocrinol 248:61-71 (2006) doi:10.1016/j.mce.2005.12.007
